NIPSNAP3A: innate immunity interactions
Curated in InnateDB. Organism: Homo sapiens.

- NIPSNAP3A physically associates with TP63 (physical association). coimmunoprecipitation, epithelial cell, embryonic kidney cell line, PMID 21988832